A human disease entry

## Genes
- PDHX (pyruvate dehydrogenase complex component X)

This disease is Pyruvate dehydrogenase E3-binding protein deficiency.
KEGG disease H02003
Also called: Lacticacidemia due to PDX1 deficiency
Category: Inherited metabolic disorder

Defects in the pyruvate dehydrogenase (PDH) complex is a major cause of primary lactic acidosis and neurological dysfunction in infancy. E3 binding protein (E3BP, formerly Protein X) mediates association between the E2 core and the E3 enzyme. Primary defects of the E3BP appear to be a rare cause of pyruvate dehydrogenase deficiency.

## Parent group
- Pyruvate dehydrogenase complex deficiency

## Classification
- Human diseases in ICD-11 classification > 05 Endocrine, nutritional or metabolic diseases > Metabolic disorders > Inborn errors of metabolism > 5C53  Inborn errors of energy metabolism

## Cross-references
- ICD-11: 5C53.02
- MeSH: C565447
- OMIM: 245349

## References
- Aral B et al. Mutations in PDX1, the human lipoyl-containing component X of the pyruvate dehydrogenase-complex gene on chromosome 11p1, in congenital lactic acidosis. Am J Hum Genet 61:1318-26 (1997) PMID:9399911
- Brown RM et al. Pyruvate dehydrogenase E3 binding protein deficiency. Hum Genet 110:187-91 (2002) doi:10.1007/s00439-001-0665-3
